Pathway: LPS lipid A biosynthesis
Organism: Corynebacterium glutamicum (strain R)

Class: Bacterial outer membrane biogenesis

Member: Bifunctional protein GlmU, gene glmU (cgR_1044), UniProt A4QCS3, EC 2.7.7.23, 2.3.1.157
  alpha-D-glucosamine 1-phosphate + acetyl-CoA = N-acetyl-alpha-D-glucosamine 1-phosphate + CoA + H(+) [RHEA:13725]
  N-acetyl-alpha-D-glucosamine 1-phosphate + UTP + H(+) = UDP-N-acetyl-alpha-D-glucosamine + diphosphate [RHEA:13509]
  Cofactors: Mg(2+)
  Location: Cytoplasm
  Function: Catalyzes the last two sequential reactions in the de novo biosynthetic pathway for UDP-N-acetylglucosamine (UDP-GlcNAc). The C-terminal domain catalyzes the transfer of acetyl group from acetyl coenzyme A to glucosamine-1-phosphate (GlcN-1-P) to produce N-acetylglucosamine-1-phosphate (GlcNAc-1-P), which is converted into UDP-GlcNAc by the transfer of uridine 5-monophosphate (from uridine 5-triphosphate), a reaction catalyzed by the N-terminal domain.
  Evidence for the pathway: by sequence model
